# (Gal)1 (Man)2 (P)1
KEGG glycan G03274

[Properties]
* Mass: 584.4
* Composition: (Gal)1 (Man)2 (P)1

[Cross-references]
* CCSD
* GlyTouCan: G41445DP
* JCGGDB: JCGG-STR024965
